Thioredoxin domain-containing protein 12 (gene TXNDC12, UniProt Q5E936, BMDBP01273)

Organism: Bos taurus
Type: enzyme
EC: 1.8.4.2
General function: Posttranslational modification, protein turnover, chaperones
Specific function: Possesses significant protein thiol-disulfide oxidase activity.

Associated metabolites
Glutathione; Oxidized glutathione